# oryzalexin D synthase
EC 1.14.14.123
Class: Oxidoreductases > Acting on paired donors, with incorporation or reduction of molecular oxygen > With reduced flavin or flavoprotein as one donor, and incorporation of one atom of oxygen into the other donor
Systematic name: ent-sandaracopimaradien-3beta-ol,[reduced NADPH---hemoprotein reductase]:oxygen oxidoreductase (oryzalexin-D-forming)
Also called: CYP76M8

## Reaction
  ent-sandaracopimaradien-3beta-ol + [reduced NADPH---hemoprotein reductase] + O2 = oryzalexin D + [oxidized NADPH---hemoprotein reductase] + H2O

## Reactions in KEGG
  ent-Sandaracopimaradien-3beta-ol + [Reduced NADPH---hemoprotein reductase] + Oxygen <=> Oryzalexin D + [Oxidized NADPH---hemoprotein reductase] + H2O (R11658)

## Substrates
  ent-sandaracopimaradien-3beta-ol; [reduced NADPH---hemoprotein reductase]; O2

## Products
  oryzalexin D; [oxidized NADPH---hemoprotein reductase]; H2O

## Pathways
  Diterpenoid biosynthesis (map00904)
  Biosynthesis of secondary metabolites (map01110)

## Comment
  A cytochrome P-450 (heme-thiolate) protein. Isolated from Oryza sativa (rice). Oryzalexin D is a phytoalexin.

## Orthologs
  ent-cassa-12,15-diene 11-hydroxylase / oryzalexin D synthase (CYP76M7_8, K16084)

## History
  EC 1.14.14.123 created 2014 as EC 1.14.13.193, transferred 2018 to EC 1.14.14.123

## References
  Wu Y et al. Picking sides: distinct roles for CYP76M6 and CYP76M8 in rice oryzalexin biosynthesis. Biochem J 454:209-16 (2013) PMID:23795884
